Regulon: SmtB regulon
Organism: Desulfomicrobium baculatum DSM 4028
Source: RegPrecise 3
Regulator type: Transcription factor
Regulation mode: repressor
Size: 2 genes in 1 operons
Method: comparative genomics reconstruction; positions are relative to the first gene's start codon
Biological process: Heavy metal resistance
Regulator family: ArsR
Regulator locus tag: Dbac_1470
Regulog: SmtB - Desulfovibrionales

Regulated operons:
Operon smtB-Dbac_1469
  Site: TACTTGAACAACTATTCAAGCG at -64 (score 5.6)
  smtB (Dbac_1470): Transcriptional regulator, ArsR family
  Dbac_1469: permease, putative
